# Colon mucosa
Organism: Homo sapiens
Source: UniProt tissue, tissue

Members (7):
- B3GALT1, BOC, CLU, ORC5, REM1, RPA4, UCN